MNXR157757: UDP-GlcNAc:dolichyl-phosphate N-acetylglucosaminephosphotransferase

Reaction: PP-Dol(-a1)GlcNAc + UMP = UDP-N-acetyl-alpha-D-glucosamine + Dolichol phosphate
Not balanced or not checked.
Compounds:
- PP-Dol(-a1)GlcNAc (MNXM1093416; biggM:nacglc2p)
- UMP (MNXM1104823; chebi:57865), C9H11N2O9P, charge -2, SMILES O=C1C=CN([C@@H]2O[C@H](COP(=O)([O-])[O-])[C@@H](O)[C@H]2O)C(=O)N1
- UDP-N-acetyl-alpha-D-glucosamine (MNXM1104529; chebi:57705), C17H25N3O17P2, charge -2, SMILES CC(=O)N[C@H]1[C@@H](OP(=O)([O-])OP(=O)([O-])OC[C@H]2O[C@@H](N3C=CC(=O)NC3=O)[C@H](O)[C@@H]2O)O[C@H](CO)[C@@H](O)[C@@H]1O
- Dolichol phosphate (MNXM51499; hmdb:HMDB0006353), C15H29O4P, charge 0, SMILES CC(C)=CCC/C(C)=C/CCC(C)CCOP(=O)(O)O

The same reaction in each source database:
- BiGG GLCNACPT_c (UDP-GlcNAc:dolichyl-phosphate N-acetylglucosaminephosphotransferase): UMP C9H11N2O9P + PP-Dol(-a1)GlcNAc = UDP-N-acetyl-D-glucosamine + Dolichol phosphate C15H27O4P
